Organism: Homo sapiens
Category: Metabolite Pathway / Drug Action

## Summary
Oxycodone (also known as OxyContin or Dihydrohydroxycodeinone) is analgesic that can bind to mu-type opioid receptor to activate associated G-protein in the sensory neurons of central nervous system (CNS), which will reduce the level of intracellular cAMP by inhibiting adenylate cyclase. The binding of oxycodone will eventually lead to reduced pain because of decreased nerve conduction and release of neurotransmitter. Hyperpolarization of neuron is caused by inactivation of calcium channels and activation of potassium channels via facilitated by G-protein.

## Proteins
Sodium/potassium-transporting ATPase subunit alpha-3 (ATP1A3, P13637); Alpha-1A adrenergic receptor (ADRA1A, P35348); Glutamate [NMDA] receptor subunit 3A (GRIN3A, Q8TCU5); Sodium channel subunit beta-1 (SCN1B, Q07699); ATPase, (Na+)/K+ transporting, beta 4 polypeptide (B7ZKV8); Beta-endorphin (POMC, P01203); Sodium channel protein type 10 subunit alpha (SCN10A, Q9Y5Y9); Sodium/potassium-transporting ATPase subunit gamma (FXYD2, P54710); Sodium/potassium-transporting ATPase subunit beta-3 (ATP1B3, P54709); Sodium-dependent noradrenaline transporter (SLC6A2, P23975); Neuroendocrine convertase 2 (PCSK2, P16519); Neuronal acetylcholine receptor subunit alpha-4 (CHRNA4, P43681); Pro-opiomelanocortin (POMC, P01189); D(1A) dopamine receptor (DRD1, P21728); Neuronal acetylcholine receptor subunit beta-2 (CHRNB2, P17787); Sodium-dependent serotonin transporter (SLC6A4, P31645); Sodium/potassium-transporting ATPase subunit beta-1 (ATP1B1, P05026); Sodium/potassium-transporting ATPase subunit beta-2 (ATP1B2, P14415); Sodium/potassium-transporting ATPase subunit alpha-4 (ATP1A4, Q13733); Sodium/potassium-transporting ATPase subunit alpha-1 (ATP1A1, P05023); Voltage-dependent calcium channel subunit alpha-2/delta-2 (CACNA2D2, Q9NY47); Sodium-dependent dopamine transporter (SLC6A3, Q01959); Voltage-dependent P/Q-type calcium channel subunit alpha-1A (CACNA1A, O00555); Mu-type opioid receptor (OPRM1, P35372); Glutamate [NMDA] receptor subunit zeta-1 (GRIN1, Q05586); 5-hydroxytryptamine receptor 1A (HTR1A, P08908); Voltage-dependent L-type calcium channel subunit beta-1 (CACNB1, Q02641); Kv channel-interacting protein 2 (KCNIP2, Q9NS61); Glutamate [NMDA] receptor subunit epsilon-1 (GRIN2A, Q12879); Potassium voltage-gated channel subfamily D member 2 (KCND2, Q9NZV8); Sodium/potassium-transporting ATPase subunit alpha-2 (ATP1A2, P50993)

## Metabolites
Adenosine diphosphate; Adenosine triphosphate; Calcium; Dopamine; Norepinephrine; Oxycodone; Phosphate; Potassium; Serotonin; Sodium; Water

## Reactions and transport
1. Transport: Potassium [Cytoplasm] => Potassium [Extracellular Space]; transporter: Nicotinic Acetylcholine Receptor (CHRNB2, CHRNA4), Voltage Gated Potassium Channel (KCND2, KCNIP2)
2. Transport: Sodium [Extracellular Space] => Sodium [Cytoplasm]; transporter: Sodium channel (SCN10A, SCN1B), Nicotinic Acetylcholine Receptor (CHRNB2, CHRNA4)
3. Transport: Calcium [Extracellular Space] => Calcium [Cytoplasm]; transporter: L type Calcium channel (CACNA2D2, CACNB1, CACNA1A), Nicotinic Acetylcholine Receptor (CHRNB2, CHRNA4), Glutamate receptor ionotropic (GRIN3A, GRIN2A, GRIN1)
4. Transport: Norepinephrine => Norepinephrine [Extracellular Space]
5. Transport: Sodium [Extracellular Space] + Norepinephrine [Extracellular Space] => Norepinephrine + Sodium; transporter: Sodium-dependent noradrenaline transporter (SLC6A2)
6. Transport: Serotonin => Serotonin [Extracellular Space]
7. Transport: Sodium [Extracellular Space] + Serotonin [Extracellular Space] => Serotonin + Sodium; transporter: Sodium-dependent serotonin transporter (SLC6A4)
8. Transport: Sodium [Extracellular Space] + Dopamine [Extracellular Space] => Dopamine + Sodium; transporter: Sodium-dependent dopamine transporter (SLC6A3)
9. Transport: Dopamine => Dopamine [Extracellular Space]
10. Adenosine triphosphate [Neuron, Cytoplasm] + Water [Neuron, Cytoplasm] + 3 Sodium [Neuron, Cytoplasm] + 2 Potassium [Neuron, Extracellular Space] => Adenosine diphosphate [Neuron, Cytoplasm] + Phosphate [Neuron, Cytoplasm] + 3 Sodium [Neuron, Extracellular Space] + 2 Potassium [Neuron, Cytoplasm]; catalyst: Sodium/potassium ATPase (ATP1A3, ATP1A2, FXYD2, ATP1B3, ATP1A4, ATP1B2, ATP1B1, ATP1A1) in Cell Membrane; EC 3.6.3.9
11. Pro-opiomelanocortin (POMC) => Beta-endorphin (POMC); catalyst: Neuroendocrine convertase 2 (PCSK2); EC 3.4.21.94
12. Transport: Beta-endorphin (POMC) => Beta-endorphin (POMC) [Extracellular Space]

## Regulation
Activation (+): Norepinephrine activation of Alpha-1A adrenergic receptor; Alpha-1A adrenergic receptor (ADRA1A) [Cell Membrane]; Norepinephrine [Extracellular Space]
Activation (+): Dopamine activation of dopamine receptor; Dopamine [Extracellular Space]; D(1A) dopamine receptor (DRD1) [Cell Membrane]
Activation (+): Oxycodone activation of Mu-type opioid receptor; Oxycodone; Mu-type opioid receptor (OPRM1) [Cell Membrane]
Activation (+): Beta-Endorphin activation of Mu-Type Receptor; Beta-endorphin (POMC) [Extracellular Space]; Mu-type opioid receptor (OPRM1) [Cell Membrane]
Activation (+): Serotonin activate of 5-hydroxytryptamine receptor 1A; 5-hydroxytryptamine receptor 1A (HTR1A) [Cell Membrane]; Serotonin [Extracellular Space]

## Linked pathways
Oxycodone activation of Mu-type opioid receptor; Beta-Endorphin activation of Mu-Type Receptor; Serotonin activate of 5-hydroxytryptamine receptor 1A; Norepinephrine activation of Alpha-1A adrenergic receptor; Dopamine activation of dopamine receptor

## References
PMID 17525040, PMID 7905839, PMID 7957926, PMID 7891175, PMID 11176968, PMID 10049321, PMID 8898206, PMID 1385409, PMID 1309651, PMID 7916667, PMID 9880589, PMID 10766861, PMID 10762351, PMID 9839820, PMID 16641997, PMID 21248752, PMID 7851891

Pathway: Oxycodone Action Pathway (SMP0000409, PW000415)